Relations of Saccharomyces cerevisiae 2'-deoxyribonucleoside diphosphate in KEGG, through Pathway Commons
These relations were computed from reaction records, so a cited paper may support only one of the underlying steps.

2'-deoxyribonucleoside diphosphate is produced from Tryparedoxin; ribonucleoside diphosphate.